Arabidopsis thaliana: enzymatic reactions outside pathways, EC 2.7

Source: AraCyc

Reactions:
- ATP + [6-O-phospho-α-glucan] + H2O => 3-O-phospho-[6-O-phospho-α-glucan] + AMP + phosphate + 2 H+ (EC 2.7.9.5; 2.7.9.5-RXN)
   enzyme: phosphoglucan, water dikinase, encoded by PWD (AT5G26570.1); evidence: experimental, PMID 15618411
   enzyme: phosphoglucan, water dikinase, encoded by AT5G01260.2; evidence: computational
- (2E,6E)-farnesol + ATP <=> H+ + (2E,6E)-farnesyl phosphate + ADP (EC 2.7.1; RXN-12304)
   enzyme: farnesol kinase, encoded by AT5G58560.1; evidence: experimental, PMID 21395888
- a ceramide + ATP <=> a ceramide 1-phosphate + ADP + H+ (EC 2.7.1.138; CERAMIDE-KINASE-RXN)
   enzyme: ceramide kinase, encoded by AT5G51290.1, AT5G23450.3; evidence: computational
- α-D-ribofuranose + ATP => α-D-ribose 5-phosphate + ADP + H+ (EC 2.7.1.15; RIBOKIN-RXN)
   enzyme: ribokinase, encoded by AT5G43910.2, AT1G17160.1; evidence: computational
- CTP + dipalmitoyl phosphatidate + H+ <=> CDP-1,2-dipalmitoylglycerol + diphosphate (EC 2.7.7.41; RXNQT-4386)
   enzyme: dipalmitoyl phosphatidate cytidylyltransferase, encoded by CDS5 (AT3G60620.1), CDS4 (AT2G45150.1); located in plastid membrane, plastid; evidence: experimental, PMID 20442275
- D-myo-inositol (4,5)-bisphosphate + ATP <=> H+ + D-myo-inositol (1,4,5)-trisphosphate + ADP (EC 2.7.1.151; RXN-10948)
   enzyme: inositol-polyphosphate multikinase, encoded by IPK2α (AT5G07370.2); evidence: computational
- ATP + UMP <=> H+ + ADP + UDP (EC 2.7.4.14; UMPKI-RXN)
   enzyme: nucleobase, nucleoside, nucleotide kinase, encoded by AT3G60961.1
   enzyme: UMP kinase, encoded by AT5G26667.1; inhibited by 5',5'''-diadenosine pentaphosphate (competitive); Km ATP 29.3 µM, UMP 152.9 µM; evidence: experimental, PMID 9576794, 9784243
   enzyme: AT3G60180.1, encoded by AT3G60180.1
- D-myo-inositol (1,4,5)-trisphosphate + 2 ATP <=> D-myo-inositol 1,3,4,5,6-pentakisphosphate + 2 ADP + 2 H+ (EC 2.7.1.151; RXN-13197)
   enzyme: inositol-polyphosphate multikinase, encoded by IPK2β (AT5G61760.1), IPK2α (AT5G07370.2), AT5G07370.1; evidence: computational
- UTP + N-acetyl-α-D-galactosamine 1-phosphate + H+ <=> diphosphate + UDP-N-acetyl-α-D-galactosamine (EC 2.7.7.83; RXN-13760)
   enzyme: UDP-N-acetylgalactosamine diphosphorylase, encoded by AT2G35020.1, AT1G31070.2; evidence: computational
- carboxyphosphonoenolpyruvate + H+ <=> CO2 + phosphinopyruvate (EC 2.7.8.23; 2.7.8.23-RXN)
   enzyme: carboxyvinyl-carboxyphosphonate phosphorylmutase, encoded by AT1G77060.1, AT1G21440.1; evidence: computational
- UTP + a sugar 1-phosphate + H+ <=> diphosphate + a UDP-sugar (EC 2.7.7.64; 2.7.7.64-RXN)
   enzyme: UTP-monosaccharide-1-phosphate uridylyltransferase, encoded by AT5G52560.1; evidence: computational
- a 6-phosphogluco-maltodextrin + n ATP + n H2O <=> a poly-6-phosphogluco-maltodextrin + n AMP + n phosphate (EC 2.7.9.5; RXN-12202)
   enzyme: phosphoglucan, water dikinase, encoded by GWD (AT1G10760.1); evidence: experimental, PMID 18419779
- a ThiS sulfur-carrier protein + ATP + H+ <=> a carboxy-adenylated-[ThiS sulfur-carrier protein] + diphosphate (EC 2.7.7.73; RXN-9789)
   enzyme: sulfur carrier protein ThiS adenylyltransferase, encoded by AT5G37530.1, AT1G05350.1; evidence: computational
- H+ + β-nicotinamide D-ribonucleotide + ATP <=> NAD+ + diphosphate (EC 2.7.7.1; 2.7.7.1-RXN)
   enzyme: nicotinamide-nucleotide adenylyltransferase, encoded by AT5G55810.2; evidence: computational, experimental, PMID 17270012
- a maltodextrin + ATP + H2O <=> a 6-phosphogluco-maltodextrin + AMP + phosphate (EC 2.7.9.4; RXN-12201)
   enzyme: glucan, water dikinase, encoded by GWD (AT1G10760.1); evidence: experimental, PMID 18419779
- ATP + ribulose <=> ADP + L(or D)-ribulose 5-phosphate + H+ (EC 2.7.1.16; RIBULOKIN-RXN)
   enzyme: ribulokinase, encoded by AT4G30310.2; evidence: computational
- ATP + UDP-N-acetyl-α-D-glucosamine <=> ADP + UDP-N-acetyl-α-D-glucosamine 3'-phosphate + H+ (EC 2.7.1.176; RXN-12979)
   enzyme: AT1G06750.2, encoded by AT1G06750.2; evidence: computational
   enzyme: AT2G30630.2, encoded by AT2G30630.2; evidence: computational
- β-D-fructofuranose + ATP <=> H+ + β-D-fructofuranose 1-phosphate + ADP (EC 2.7.1.3; KETOHEXOKINASE-RXN)
   enzyme: ketohexokinase, encoded by AT4G28706.4; evidence: computational
- dihydroxyacetone + ATP <=> H+ + glycerone phosphate + ADP (EC 2.7.1.29; GLYCERONE-KINASE-RXN)
   enzyme: glycerone kinase, encoded by AT3G17770.1, AT1G48430.1; evidence: computational
- GDP-α-D-glucose + phosphate <=> α-D-glucopyranose 1-phosphate + GDP + H+ (EC 2.7.7.78; RXN-12486)
   enzyme: GDP-D-glucose phosphorylase, encoded by VTC2 (AT4G26850.1), VTC5 (AT5G55120.1); evidence: experimental, PMID 18463094
   enzyme: AT5G55120.1, encoded by VTC5 (AT5G55120.1); evidence: computational
   enzyme: AT4G26850.1, encoded by VTC2 (AT4G26850.1); evidence: computational
   enzyme: GDP-D-glucose phosphorylase, encoded by AT5G05540.1; evidence: computational
- geranylgeraniol + ATP <=> H+ + all-trans-geranyl-geranyl monophosphate + ADP (EC 2.7.1; RXN-12325)
   enzyme: geranylgeraniol kinase, encoded by AT5G58560.1; evidence: experimental, PMID 21395888
- UDP-N-acetyl-α-D-muramoyl-L-alanyl-γ-D-glutamyl-L-lysyl-D-alanyl-D-alanine + di-trans,octa-cis-undecaprenyl phosphate <=> undecaprenyl-diphospho-N-acetylmuramoyl-L-alanyl-γ-D-glutamyl-L-lysyl- D-alanyl-D-alanine + UMP (EC 2.7.8.13; RXN-8975)
   enzyme: phospho-N-acetylmuramoyl-pentapeptide-transferase, encoded by AT4G18270.1; evidence: computational
- N-acetyl-α-D-galactosamine 1-phosphate + UTP <=> UDP-N-acetyl-D-galactosamine + diphosphate (EC 2.7.7; RXNQT-4377)
   enzyme: N-acetylgalactosamine-1-phosphate uridylyltransferase, encoded by AT2G35020.1; Km UDP-N-acetyl-D-galactosamine 808 µM; evidence: experimental, PMID 20557289. Note: For the reverse reaction, this enzyme had Vmax values of 0.18 μM s^-1, and the kcat/Km value was 0.018 μM^-1 s^-1 (UDP-N-acetyl-D-galactosamine) [PMID 20557289].
   enzyme: N-acetylgalactosamine-1-phosphate uridylyltransferase, encoded by AT1G31070.2; Km UDP-N-acetyl-D-galactosamine 2768 µM; evidence: experimental, PMID 20557289. Note: For the reverse reaction, this enzyme had Vmax values of 0.75 μM s^-1, and the kcat/Km value was 0.015 μM^-1 s^-1 (UDP-N-acetyl-D-galactosamine) [PMID 20557289].
- D-glyceraldehyde + ATP <=> H+ + D-glyceraldehyde 3-phosphate + ADP (EC 2.7.1.28; TRIOKINASE-RXN)
   enzyme: triokinase, encoded by AT1G48430.1, AT3G17770.1; evidence: computational
- geraniol + ATP <=> geranyl monophosphate + ADP + H+ (EC 2.7.1; RXN-12307)
   enzyme: geraniol kinase, encoded by AT5G58560.1; evidence: experimental, PMID 21395888
- sulfate + H+ + ADP <=> adenosine 5'-phosphosulfate + phosphate (EC 2.7.7.5; SULFATE-ADENYLYLTRANSFERASE-ADP-RXN)
   enzyme: adenylylsulfate:phosophate adenylyltransferase, encoded by AT4G16566.1; Km adenosine 5'-phosphosulfate 1000 µM, phosphate 600000 µM; located in peroxisome; evidence: experimental, PMID 19896942. Note: The kcat for this reaction was calculated to be 36.2 s^-1 at pH 4.2 [PMID 19896942].
- L-fuculose + ATP <=> H+ + L-fuculose 1-phosphate + ADP (EC 2.7.1.51; FUCULOKIN-RXN)
   enzyme: L-fuculokinase, encoded by AT2G21370.1; evidence: computational
- GTP + ATP <=> pppGpp + AMP (EC 2.7.6.5; GTPPYPHOSKIN-RXN)
   enzyme: GTP diphosphokinase, encoded by AT3G14050.1, AT3G17470.1, AT1G54130.1; evidence: experimental, PMID 18535838
   enzyme: GTP pyrophosphokinase, encoded by AT3G17470.2; evidence: computational
   enzyme: GTP diphosphokinase<p, encoded by AT4G02260.1; evidence: computational
- a [pyruvate,phosphate dikinase]-phosphate + phosphate + H+ <=> a pyruvate,phosphate dikinase + diphosphate (EC 2.7.4.27; RXN-13756)
   enzyme: [pyruvate, phosphate dikinase]-phosphate phosphotransferase, encoded by AT4G21210.1; evidence: computational
- an α-D-glucan + H2O + ATP <=> [6-O-phospho-α-glucan] + AMP + phosphate + 2 H+ (EC 2.7.9.4; 2.7.9.4-RXN)
   enzyme: α-glucan, water dikinase, encoded by GWD (AT1G10760.1); evidence: experimental, PMID 11487701
   enzyme: α-glucan, water dikinase, encoded by AT4G24450.1; evidence: computational
- CDP-1-18:1(9Z)-2-18:1(9Z)-glycerol + sn-glycerol 3-phosphate <=> CMP + phosphatidylglycerophosphate (dioctadec-9-enoyl(Z)) + H+ (EC 2.7.8.5; RXNQT-4394)
   enzyme: CDP-1-oleoyl-2-oleoyl-glycerol glycerol-3-phosphate 3-phosphatidyltransferase, encoded by pgps1 (AT2G39290.1); located in chloroplast, mitochondrion; evidence: experimental, PMID 11741606
   enzyme: 1-18:1(9Z)-2-18:1(9Z)-phosphatidylglycerolphosphate synthase, encoded by pgps2 (AT3G55030.1); evidence: experimental, PMID 11741606
- H+ + α-D-xylose 1-phosphate + UTP <=> UDP-α-D-xylose + diphosphate (EC 2.7.7.11; 2.7.7.11-RXN)
   enzyme: UTP:xylose-1-phosphate uridylyltransferase, encoded by AT5G52560.1; Km α-D-xylose 1-phosphate 1000 µM; evidence: experimental, PMID 17341835. Note: An activity of 22.8 +/- 1.1 units/mg protein, a kcat of 51 s^-1, and a kcat/Km of 5.1 x 10^4 M^-1 s^-1 was measured for this UDP-sugar formation reaction in the presence of 1 mM of the monosaccharide-1-P and 1 mM UTP [PMID 17341835].
- ATP + long chain polyphosphate <=> ADP + long chain polyphosphate (EC 2.7.4.1; POLYPHOSPHATE-KINASE-RXN)
   enzyme: NADH dehydrogenase, encoded by ATCG01010.1
- phosphate + ADP-D-ribose => D-ribose 5-phosphate + H+ + ADP (EC 2.7.7.35; 2.7.7.35-RXN)
   enzyme: ribose-5-phosphate adenylyltransferase, encoded by AT5G18200.1; evidence: author statement, PMID 16519510
- (R)-mevalonate 3-phosphate + ATP <=> (R)-mevalonate-3,5-bisphosphate + ADP + H+ (EC 2.7.1.186; RXN-15648)
   enzyme: AT3G45090.1, encoded by AT3G45090.1; evidence: computational
- a nucleoside diphosphate + ATP <=> a nucleoside triphosphate + ADP (EC 2.7.4.6; NUCLEOSIDE-DIP-KIN-RXN)
   enzyme: nucleoside-diphosphate kinase, encoded by AT4G23895.3, AT1G17410.1, AT4G23900.1, AT4G11010.1, AT4G09320.1; evidence: computational
   enzyme: nucleoside-diphosphate kinase, encoded by AT5G63310.1; evidence: experimental, PMID 15465053, 15561724, 12506203, 15927941
- H+ + α-D-mannose 1-phosphate + GDP <=> GDP-α-D-mannose + phosphate (EC 2.7.7.22; MANNPGUANYLTRANGDP-RXN)
   enzyme: mannose-1-phosphate guanylyltransferase (GDP), encoded by VTC2 (AT4G26850.1); evidence: experimental, PMID 17462988
- a dolichol + CTP <=> a dolichyl phosphate + H+ + CDP (EC 2.7.1.108; DOLICHOL-KINASE-RXN)
   enzyme: dolichol kinase, encoded by AT3G45040.1; evidence: computational
- CTP + dioleoyl phosphatidate + H+ <=> CDP-1-18:1(9Z)-2-18:1(9Z)-glycerol + diphosphate (EC 2.7.7.41; RXNQT-4387)
   enzyme: dioleoyl phosphatidate cytidylyltransferase, encoded by CDS4 (AT2G45150.1); located in plastid membrane, plastid; evidence: experimental, PMID 20442275
- 2 L-1-phosphatidyl-sn-glycerol <=> a cardiolipin + glycerol (EC 2.7.8; CARDIOLIPSYN-RXN)
   enzyme: cardiolipin synthase, encoded by AT4G04870.1; evidence: experimental, PMID 15811335
- CDP-1,2-dipalmitoylglycerol + sn-glycerol 3-phosphate <=> CMP + 1,2-dipalmitoyl-phosphatidylglycerol-phosphate + H+ (EC 2.7.8.5; RXNQT-4393)
   enzyme: CDP-1-palmitoyl-2-palmitoyl-glycerol glycerol-3-phosphate 3-phosphatidyltransferase, encoded by pgps1 (AT2G39290.1); located in chloroplast, mitochondrion; evidence: experimental, PMID 11741606
   enzyme: 1-16:0-2-16:0-phosphatidylglycerolphosphate synthase, encoded by pgps2 (AT3G55030.1); evidence: experimental, PMID 11741606
- a D-hexose + ATP <=> D-hexose 6-phosphate + ADP + H+ (EC 2.7.1.1; HEXOKINASE-RXN)
   enzyme: hexokinase, encoded by AT1G47840.1, AT3G20040.1, AT1G50460.1
   enzyme: hexokinase, encoded by AT1G47845.1, AT4G28070.2, AT4G30490.1, AT1G30540.1; evidence: computational
   enzyme: hexokinase, encoded by HXK2 (AT2G19860.1); evidence: experimental, PMID 9014361
   enzyme: hexokinase, encoded by HXK1 (AT4G29130.1); evidence: computational, experimental, PMID 10402427
- isopentenyl phosphate + ATP <=> isopentenyl diphosphate + ADP (EC 2.7.4.26; RXN-10068)
   enzyme: AT1G26640.1, encoded by AT1G26640.1; evidence: computational
